PRKCSH
Organism: Homo sapiens
Identifier: P14314
Protein name: Glucosidase 2 subunit beta

Regulation collected from pathway and interaction resources:
1. PRKCZ (Protein kinase C zeta type) acts on PRKCSH [HINT, InnateDB, PhosphoPoint; PMID 15707389, 32707033]
2. Signalling regulators without a cited paper, each activates PRKCSH: GNA12, RHOA [Cui2007, Wang]
3. Transcription factors without a cited paper, each regulates transcription of PRKCSH: E2F4 [PAZAR, RegNetwork, TRED, DoRothEA confidence A]
4. Binding partners, no direction known: ARL4D [HPRD, SPIKE; PMID 16169070]; CANX [HPRD, SPIKE; PMID 8910335, 16189514]; GANAB [HINT, HPRD, IntAct; PMID 37289586, 8910335, 10764837, 10929008]; GET4 [HPRD, SPIKE; PMID 16169070]; RGS2 [HPRD, Lit-BM-17, SPIKE; PMID 16169070, 21900206]

Intercellular roles and location: intracellular
NetPath pathways: Fibroblast growth factor-1 (FGF1)